MNXR115253: ribonuclease D

Reaction: a tRNA (MNXM1134963) + a nucleoside 5'-phosphate (MNXM737907) = tRNA precursor (MNXM5965) + H2O (WATER)
Not balanced or not checked.
Compounds:
- a tRNA (MNXM1134963; metacycM:tRNA-Holder), C10H14O16P3*4, charge -3, SMILES [*]OP(=O)([O-])OC[C@H]1O[C@@H]([*])[C@H](O)[C@@H]1OP(=O)([O-])OC[C@H]1O[C@@H]([*])[C@H](O)[C@@H]1OP(=O)([O-])O[*]
- a nucleoside 5'-phosphate (MNXM737907; chebi:57867), C5H7O6P*2, charge -2, SMILES [*][C@@H]1[C@H](O)[C@@H](COP(=O)([O-])[O-])O[C@H]1[*]
- tRNA precursor (MNXM5965; chebi:10668), C15H25O16P2*3, charge 0, SMILES [*][C@@H]1O[C@H](COP(=O)(O)O[C@H]2[C@@H](O)[C@H]([*])O[C@@H]2COP(=O)(O)O[C@H]2[C@@H](O)[C@H]([*])O[C@@H]2CO)[C@@H](O)[C@H]1O
- H2O (WATER; mnx:WATER), H2O, charge 0, SMILES [H]O[H]
EC numbers: 3.1.13.5 (ribonuclease D)

The same reaction in each source database:
- MetaCyc 3.1.13.5-RXN: a tRNA precursor + H2O => a tRNA + a nucleoside 5'-monophosphate
